GRB2-SHC1-SOS1 complex

Organism: Homo sapiens

Subunits
Growth factor receptor-bound protein 2 (GRB2, UniProt P62993). Isoform GRB3-3 does not bind to phosphorylated epidermal growth factor receptor (EGFR) but inhibits EGF-induced transactivation of a RAS-responsive element. Isoform GRB3-3 acts as a dominant negative protein over GRB2 and by suppressing proliferative signals, may trigger active programmed cell death
SHC-transforming protein 1 (SHC1, UniProt P29353)
Son of sevenless homolog 1 (SOS1, UniProt Q07889). Promotes the exchange of Ras-bound GDP by GTP

Reactions it takes part in
Growth factor receptor-bound protein 2 => GRB2-SHC1-SOS1 complex
SHC-transforming protein 1 => GRB2-SHC1-SOS1 complex
Son of sevenless homolog 1 => GRB2-SHC1-SOS1 complex
THPO-MPL-GRB2-SOS1 complex + GRB2-SHC1-SOS1 complex + Guanosine triphosphate => Guanosine diphosphate + p
GRB2-SHC1-SOS1 complex + Guanosine triphosphate => Guanosine diphosphate + p
GRB2-SHC1-SOS1 complex + Guanosine triphosphate => Guanosine diphosphate + Phosphate